Protein neddylation in Candida glabrata (strain ATCC 2001 / BCRC 20586 / JCM 3761 / NBRC 0622 / NRRL Y-65 / CBS 138) (Yeast) (Nakaseomyces glabratus)

Class: Protein modification

Member: NEDD8-conjugating enzyme UBC12, gene UBC12 (CAGL0D06468g), UniProt Q6FVQ8, EC 2.3.2.34
  [E1 NEDD8-activating enzyme]-S-[NEDD8 protein]-yl-L-cysteine + [E2 NEDD8-conjugating enzyme]-L-cysteine = [E1 NEDD8-activating enzyme]-L-cysteine + [E2 NEDD8-conjugating enzyme]-S-[NEDD8-protein]-yl-L-cysteine.
